The immune response against Leishmania mexicana and the role of IL-10
Interleukin-10 from T Cells, but Not Macrophages and Granulocytes, Is Required for Chronic Disease in Leishmania mexicana Infection. Laurence U. Buxbaum. Infect Immun. 2015 Apr;83(4):1366-1371. PMC4363430, F6

Model of the immune response against Leishmania mexicana and the role of IL-10. (A) Killing of Leishmania requires IFN-γ, primarily from CD4+ Th1 cells, and inducible nitric oxide synthase in infected macrophages (MΦ). IL-10 has pleiotropic effects on the immune response. It is known to downregulate MHC class II and the costimulatory proteins B7-1 and B7-2 on antigen-presenting cells such as macrophages and dendritic cells. It also downregulates proinflammatory cytokines such as IL-12, which is critical for T cell development into IFN-γ-producing Th1 cells. In addition, IL-10 downregulates the expression of inducible nitric oxide synthase, which is required for nitric oxide production, which in turn is required for Leishmania killing. The immunosuppressive pathway requires IL-10 but also FcγRIII and IgG1. Thus, IL-10 reduces productive Th1 development and IFN-γ production, as well as directly downregulating inducible nitric oxide synthase. I have now shown that IL-10 from macrophages is dispensable for the immunosuppressive pathway. TCR, T cell receptor. (Modified from reference .) (B) In the indirect model, IgG1-Leishmania immune complexes bind to FcγRIII on an unknown cell type, inducing cell surface receptors or soluble factors that induce IL-10 production from T cells. This FcγRIII+ cell should lack FcγRI and FcγRIV. In the direct model, a T cell subset expresses FcγRIII and secretes IL-10 in response to IgG1-Leishmania immune complexes. Other signals, such as TLR ligands, may also be required for optimal IL-10 production from T cells.
